Multiple Components of Protein Homeostasis Pathway Can Be Targeted to Produce Drug Synergies with VCP Inhibitors in Ovarian Cancer
Multiple Components of Protein Homeostasis Pathway Can Be Targeted to Produce Drug Synergies with VCP Inhibitors in Ovarian Cancer. Prabhakar Bastola, et al. Cancers (Basel). 2022 Jun;14(12):2949. PMC9220887, F8

Putative mechanism for synergistic cytotoxicity between CB-5083 and mifepristone. Treatment with VCP inhibitor-CB-5083 activates the activating transcription factor 6 (ATF6) branch and the protein kinase R-like endoplasmic reticulum kinase (PERK) branch. Activation of ATF6 can result in the induction of glucose-regulated protein 78 (Grp78). Induction of Grp78 is considered a pro-survival response. Similarly, PERK activation can ultimately induce CCAAT/enhancer-binding protein homologous protein (CHOP). Enhanced expression of CHOP can be a pro-apoptotic response. Mifepristone treatment inhibits the ATF6 branch and enhances CHOP expression through the activation of the heme-regulated inhibitor (HRI) kinase pathway. The combination of these two effects could result in the enhanced cytotoxicity seen with CB-5083 and mifepristone combination.
